Ortholog: Autographiviridae RNA polymerase
KEGG ortholog K21313
EC: 2.7.7.6

Pathways:
  Viral replication (map03240)

Functional classification:
  KEGG Orthology (KO) > Brite Hierarchies > Viral protein families > Viral proteins
  Enzymes > 2. Transferases > 2.7  Transferring phosphorus-containing groups > 2.7.7  Nucleotidyltransferases > 2.7.7.6  DNA-directed RNA polymerase
  Viral proteins > dsDNA viruses (phages) > Escherichia phage

Cross-references:
  GO: 0003899

References:
  Hinkle DC. Evidence for direct involvement of T7 RNA polymerase bacteriophage DNA replication. J Virol 34:136-41 (1980) PMID:7373707
  Martin CT et al. Processivity in early stages of transcription by T7 RNA polymerase. Biochemistry 27:3966-74 (1988) PMID:3415967
